MNXR203893: reaction in the MetaNetX namespace

Reaction: PMF [side 1] + 2-hydroxy-atorvastatin-acyl-glucuronide [side 1] = PMF [side 2] + 2-hydroxy-atorvastatin-acyl-glucuronide [side 2]
Mass and charge balanced. Transport between compartments.
Compounds:
- PMF (MNXM01; mnx:PMF), H, charge 1, SMILES [H+]
- 2-hydroxy-atorvastatin-acyl-glucuronide (MNXM744412; biggM:2hatvacidgluc), C39H43FN2O12, charge 0, SMILES CC(C)C1=C(C(=O)NC2=C(O)C=CC=C2)C(C2=CC=CC=C2)=C(C2=CC=C(F)C=C2)N1CCC(O)CC(O)CC(=O)OC1OC(C(=O)O)C(O)C(O)C1O

The same reaction in each source database:
- VMH 2HATVACIDGLUCt2: h [extracellular] + 2-hydroxy-atorvastatin-acyl-glucuronide [extracellular] => h [cytosol] + 2-hydroxy-atorvastatin-acyl-glucuronide [cytosol]
- VMH 2HATVACIDGLUCt2pp: h [periplasm] + 2-hydroxy-atorvastatin-acyl-glucuronide [periplasm] => h [cytosol] + 2-hydroxy-atorvastatin-acyl-glucuronide [cytosol]
